Aetokthonotoxin
KEGG compound C23193
Also called: AETX

[Properties]
- Formula: C17H6Br5N3
- Exact mass: 646.6479
- Mol weight: 651.77

[Pathways]
- Biosynthesis of various other secondary metabolites (map00997)
- Metabolic pathways (map01100)
- Biosynthesis of secondary metabolites (map01110)

[Modules]
- Aetokthonotoxin biosynthesis, tryptophan => aetokthonotoxin (M01073)

[Classification]
- Natural toxins > Cyanotoxins > Alkaloids > Others
- Secondary metabolites in pathway maps [br08011.html] > Biosynthetic pathways and modules of secondary metabolites

[Cross-references]
- PubChem: 530846640
